# Grb14 (growth factor receptor bound protein 14)

Organism: Rattus norvegicus
Source: PhosphoSitePlus regulatory sites

Modified sites with a known effect (1):
- Y345 phosphorylation: LKYGMQLyQNYMHPS | function: molecular association, regulation | protein binding: PTP1B (induced) | PMID 21791607

Protein type: Adaptor/scaffold
UniProt: O88900
